Organism: Methylobacillus flagellatus (strain ATCC 51484 / DSM 6875 / VKM B-1610 / KT)

Member: Bifunctional protein GlmU, gene glmU (Mfla_2742), UniProt Q1GXN2, EC 2.7.7.23, 2.3.1.157
  alpha-D-glucosamine 1-phosphate + acetyl-CoA = N-acetyl-alpha-D-glucosamine 1-phosphate + CoA + H(+) [RHEA:13725]
  N-acetyl-alpha-D-glucosamine 1-phosphate + UTP + H(+) = UDP-N-acetyl-alpha-D-glucosamine + diphosphate [RHEA:13509]
  Cofactors: Mg(2+)
  Location: Cytoplasm
  Function: Catalyzes the last two sequential reactions in the de novo biosynthetic pathway for UDP-N-acetylglucosamine (UDP-GlcNAc). The C-terminal domain catalyzes the transfer of acetyl group from acetyl coenzyme A to glucosamine-1-phosphate (GlcN-1-P) to produce N-acetylglucosamine-1-phosphate (GlcNAc-1-P), which is converted into UDP-GlcNAc by the transfer of uridine 5-monophosphate (from uridine 5-triphosphate), a reaction catalyzed by the N-terminal domain.
  Evidence for the pathway: by sequence model
Member: Lipid-A-disaccharide synthase, gene lpxB (Mfla_1517), UniProt Q1H152, EC 2.4.1.182
  a lipid X + a UDP-2-N,3-O-bis[(3R)-3-hydroxyacyl]-alpha-D-glucosamine = a lipid A disaccharide + UDP + H(+) [RHEA:67828]
  Evidence for the pathway: by sequence model
Member: UDP-3-O-acylglucosamine N-acyltransferase, gene lpxD (Mfla_1520), UniProt Q1H149, EC 2.3.1.191
  a UDP-3-O-[(3R)-3-hydroxyacyl]-alpha-D-glucosamine + a (3R)-hydroxyacyl-[ACP] = a UDP-2-N,3-O-bis[(3R)-3-hydroxyacyl]-alpha-D-glucosamine + holo-[ACP] + H(+) [RHEA:53836]
  Evidence for the pathway: by sequence model

Pathway: LPS lipid A biosynthesis (bacterial outer membrane biogenesis) in Methylobacillus flagellatus (strain ATCC 51484 / DSM 6875 / VKM B-1610 / KT).
